EC 4.3.99.5: nitrosuccinate lyase

Class: Lyases (EC 4.-.-.-) > Carbon-nitrogen lyases (EC 4.3.-.-) > Other carbon-nitrogen lyases (EC 4.3.99.-)
Reaction catalysed:
- 2-nitrobutanedioate = fumarate + nitrite + H(+)
Rhea reactions: 2-nitrobutanedioate = fumarate + nitrite + H(+) (RHEA:69044)
Comments:
- The enzyme, found in some Actinobacteria, is involved in a pathway that forms nitrite, which is subsequently used to generate a diazo group in some secondary metabolites.
Pathways recorded on its proteins:
- Antibiotic biosynthesis (1)

Swiss-Prot proteins (2 in 2 organisms):
- Streptomyces cremeus: creD (A0A0K2JL82)
- Streptomyces davaonensis (strain DSM 101723 / JCM 4913 / KCC S-0913 / 768): BN159_4421 (K4R6W4)
